dsRNA receptor signaling pathways in dsRNA-sensitive and -resistant cells
Innate immune agonist, dsRNA, induces apoptosis in ovarian cancer cells and enhances the potency of cytotoxic chemotherapeutics. Danielle N. Van, et al. FASEB J. 2012 Aug;26(8):3188-3198. PMC3405273, Figure 1

dsRNA receptor signaling pathways in dsRNA-sensitive and -resistant cells. dsRNA-sensitive cells activate the dsRNA signaling pathways shown. dsRNA-resistant cells lines have altered expression and activation of several pathway components: Red, decreased protein expression or activation; green, increased expression or activation. c-IAP, cellular inhibitor of apoptosis; eIF2α, eukaryotic translation initiation factor 2α; FADD, FAS-associated death domain; IPS-1, interferon-β promoter stimulator 1; IκB, inhibitor of κB; IKK, inhibitor of κB kinase; IFN, interferon; IFNAR, interferon-α/β receptor; IRF, interferon regulatory factor; ISRE, interferon stimulated response element; mda5, melanoma differentiation-associated gene 5; NF-κB, nuclear factor κB; PKR, protein kinase receptor; RIG-I, retinoic acid inducible gene I; RIP1, receptor interacting protein 1 kinase; STAT, signal transducers and activators of transcription; TLR3, Toll-like receptor 3; TRIF, TIR-domain-containing adaptor-inducing interferon-β.

Automatic matches of the figure's words to Homo sapiens gene names (unchecked): CASP14, CASP12, CASP9, TLR3, CASP2, CHUK, CASP10, CASP7, IKBKB, IKBKG, EIF2AK2, CASP1, STAT6, CASP8, STAT2, STAT5B, CASP3, CASP4, STAT1, CASP5, STAT5A, STAT4, CASP6, PSEN1, STAT3
